Drugs with clinical potential in cancer that modulate miRNAs implicated in cell metabolism
MicroRNAs in Tumor Cell Metabolism: Roles and Therapeutic Opportunities. Abraham Pedroza-Torres, et al. Front Oncol. 2019;9:1404. PMC6917641, F1

Drugs with clinical potential in cancer that modulate miRNAs implicated in cell metabolism. In boxes are shown drugs that potentially modulate the main miRNAs involved in the metabolic reprogramming of tumor cells. Increased glycolysis flow, alteration of the PI3K/AKT/mTOR pathway, and epithelial-mesenchymal transition (EMT) are key processes that allow tumor cells to reprogram their metabolism in order to survive, proliferate, migrate, and evade new niches. Different miRNAs participate in these processes inhibiting the expression of enzymes (e.g., HK2, PKM2, IRS1, PI3K, AKT, mTOR), transcription factors (e.g., SP1, SIX1, ZEB1, ZEB2, GABPA), and cellular receptors (e.g., GLUT3, ESRRG).

Possible Homo sapiens genes, matched automatically to the figure's text: HK2, IRS1, MIR384, MTOR, SP1, SIX1, ZEB2, ZEB1, GABPA, ESRRG
Possible Mus musculus genes, matched automatically to the figure's text: Hk2, Irs1, Mtor, Sp1, Six1, Zeb2, Zeb1, Gabpa, Esrrg
